Schematic model for possible signaling pathway related to the role of ALK7 in mediating BAT responses to nutrient stress
Control of brown adipose tissue adaptation to nutrient stress by the activin receptor ALK7. Patricia Marmol, et al. eLife. 2020;9:e54721. PMC7200161, SF6_5

(1) (2) ; (3) ; ; (4) ; ; (5) (6) ; (7) Implied by this work (molecular mechanism unknown) (8) .

Text mining of the figure suggests these Homo sapiens genes: SMAD2, SMAD3, KLF15
Text mining of the figure suggests these Mus musculus genes: Smad2, Smad3, Klf15
